MNXR180923: photosystem II (blue light-activated)

Reaction: 4 Photon (378 to 482 nm, violet/blue) + 2 oxidized plastoquinone + 2 H2O = O2 (Dummy metabolite to resolve Type IV path) + 2 reduced plastoquinone
Not balanced or not checked.
Compounds:
- Photon (378 to 482 nm, violet/blue) (MNXM145816; biggM:photon438)
- oxidized plastoquinone (MNXM588579; seedM:cpd30517)
- H2O (WATER; mnx:WATER), H2O, charge 0, SMILES [H]O[H]
- O2 (Dummy metabolite to resolve Type IV path) (MNXM147527; biggM:o2D)
- reduced plastoquinone (MNXM681088; seedM:cpd30519)

The same reaction in each source database:
- ModelSEED rxn35366 (photosystem II (blue light-activated); R_PSIIblue): 2 H2O + 4 photon (378 to 482 nm, violet/blue) + 2 oxidized plastoquinone = O2 (Dummy metabolite to resolve Type IV path) + 2 reduced plastoquinone
